Candidate Homo sapiens genes, from OCR of the figure and alias matching: IFNA1, IFNA10, IFNA17, MAVS, IL18, IFNA21, PYCARD, IFNA4, IFNA16, IFNA2, NFKB1, NLRP3, IFNK, IFNA13, IFNA14, IFNA6, IFNA5, IFNA8, NOD2, IFNA7, IFNW1, IFNB1

Caption: Role of intra-cytoplasmic pattern recognition receptors during RSV infection. Activated RIG-I, which forms a panhandle structure with the ssRNA RSV genome, interacts with the adaptor MAVS, and then enhances expression of type I interferon and proinflammatory cytokine genes. Intracellular Nod2 recognizes the ssRNA genome and induces production of type I interferon or proinflammatory cytokines in a MAVS-dependent signaling pathway. In the activated inflammasome complex, active caspase-1 enhances IL-1β production. Abbreviations: Nod2, nucleotide-binding oligomerization domain containing 2; RIG-I, retinoic acid-inducible gene I; MAVS, mitochondrial antiviral signaling protein; NLRP3, nucleotide-binding domain and leucine-rich-repeat-containing (NLR) family, pyrin domain-containing 3; ASC, apoptosis-associated speck-like protein containing a CARD; IRF, interferon regulatory factor; NF-κB, nuclear factor-κB.
Paper: Innate immune recognition of respiratory syncytial virus infection. Tae Hoon Kim, et al. BMB Rep. 2014 Apr;47(4):184-191. PMC4163887, F2
Pathway figure: Role of intra-cytoplasmic pattern recognition receptors during RSV infection
